AtoSC Two-Component Signal Transduction System

Organism: Escherichia coli K-12 MG1655
Source: EcoCyc 27.1

Identifier: PWY0-1474
Synonyms: AtoSC system; Ato system
Pathway class: Signal transduction pathways
Evidence: experimental
References: PMID 17475408, 20563612, 17537579, 22484344, 23546423, 15522865, 34289076, 2883171, 16153782

Summary:
In E. coli, two-component systems sense and respond to changes in environmental conditions. Typically a membrane associated histidine kinase (HK) autophosphorylates in response to an environmental signal. The HK then transfers a phosphoryl group to a response regulator (RR) which, thus activated, effects a response. The majority of RRs in E. coli are transcription factors.

The AtoSC two-component system comprises AtoS - the membrane associated sensor kinase - and AtoC - the cytoplasmic response regulator. AtoSC is best characterised as the two-component system that induces the ato operon (atoDAEB) for metabolism of short chain fatty acids in response to the presence of acetoacetate [PMID 2883171, 16153782]. The physiological significance of the Ato system is likely to be more complex as AtoSC mediated regulation of poly-(R)-3-hydroxybutyrate (cPHB) biosynthesis [PMID 8703033, 16564134, 21295116] and a role in flagellar synthesis and chemotactic response have been reported [PMID 12366850].

Reviews: [PMID 15200682, 19198978]

Steps:
1. ATP [in] + sensor histidine kinase AtoS [membrane] => AtoS-N-phospho-L-histidine [membrane] + ADP [in] (EC 2.7.13.3; RXN0-6502; location: inner membrane (sensu Gram-negative Bacteria))
   no enzyme is linked to this step in the database
2. AtoS-N-phospho-L-histidine [membrane] + DNA-binding transcriptional activator/ornithine decarboxylase inhibitor AtoC [in] => DNA-binding transcriptional activator AtoC-phosphorylated [in] + sensor histidine kinase AtoS [membrane] (EC 2.7.99; ATOC-RXN; location: inner membrane (sensu Gram-negative Bacteria))
   no enzyme is linked to this step in the database

Genes (2): atoC, atoS
